RPS20: innate immunity interactions
Curated in InnateDB. Organism: Homo sapiens.

- APP interacts with RPS20 (physical association). protein array, PMID 21832049
- RPS20 interacts with GFI1 (physical association). two hybrid, PMID 19506020
- Ubiquitination reaction involving RPS20 and UBB (ubiquitination reaction). ubiquitinase assay, T cell, T-lymphocyte cell line, PMID 24816145